Organism: Homo sapiens

Regulation collected from pathway and interaction resources:
- NCOR1 (Nuclear receptor corepressor 1) activates [this gene product] [Cui2007, HINT, HPRD, IntAct, Lit-BM-17, SPIKE, Wang; PMID 10860984, 10944117, 11466315, 11509652, 11804585, 12628926, 16195251, 16917504, 16980585, 21258344, 23752268, 35271311, 11013263, 11931768, 14527417, 15601853, 16469706, 17694085, 16713569]
- NCOR2 (Nuclear receptor corepressor 2) activates [this gene product] [BioGRID, Cui2007, DIP, HINT, HPRD, IntAct, SPIKE, Wang; PMID 15837933, 17126328, 16924111, 22230954, 10809664, 12205093, 12502735, 16980585, 21258344, 21624135, 23752268, 24449765, 35271311, 10944117, 11509652, 11804585, 17694085]
- CSNK2A1 (Casein kinase II subunit alpha) activates [this gene product] [HPRD, HPRD-phos, PhosphoPoint, PhosphoSite, SIGNOR, iPTMnet, phosphoELM; PMID 15805470, 18452278, 17081983, 26356530, 26663086, 27798112]
- CCND1 (G1/S-specific cyclin-D1) activates [this gene product] [DIP, HPRD, SIGNOR; PMID 16461912, 12048199, 15713663]
- LRRK2 (Leucine-rich repeat serine/threonine-protein kinase 2) acts on [this gene product] [REACH, RLIMS-P, Sparser, iPTMnet; PMID 27798112, 32683534, 33003340]
- SRC (Proto-oncogene tyrosine-protein kinase Src) activates [this gene product] [BioGRID, PhosphoSite, REACH, SIGNOR; PMID 17699109, 30317579, 31430896]
- CHUK (Inhibitor of nuclear factor kappa-B kinase subunit alpha) acts on [this gene product] [Macrophage; PMID 15494311, 16382138]
- MAPK11 (Mitogen-activated protein kinase 11) acts on [this gene product] [HPRD, Lit-BM-17, PhosphoPoint, SPIKE; PMID 15356147, 16189514]
- PINK1 (Serine/threonine-protein kinase PINK1, mitochondrial) activates [this gene product] [REACH, RLIMS-P, SIGNOR, iPTMnet; PMID 25305081, 32630630]
- AKAP8 (A-kinase anchor protein 8) activates [this gene product] [IntAct, SPIKE; PMID 16980585]
- ALDH2 (Aldehyde dehydrogenase, mitochondrial) activates [this gene product] [SIGNOR; PMID 28056995]
- BCL3 (B-cell lymphoma 3 protein) activates [this gene product] [HPRD, SIGNOR; PMID 15469820]
- BCOR (BCL-6 corepressor) activates [this gene product] [HPRD, SIGNOR; PMID 10898795]
- CCAR2 (Cell cycle and apoptosis regulator protein 2) inhibits [this gene product] [SIGNOR; PMID 26158765]
- CSNK2A1+CSNK2B complex activates [this gene product] [SPIKE; PMID 15805470]
- GATA1 (Erythroid transcription factor) activates [this gene product] [SIGNOR; PMID 25726523]
- GSK3B (Glycogen synthase kinase-3 beta) activates [this gene product] [SIGNOR; PMID 21289184]
- HIPK2 (Homeodomain-interacting protein kinase 2) inhibits [this gene product] [REACH, SIGNOR; PMID 34244427]
- PPP4C (Serine/threonine-protein phosphatase 4 catalytic subunit) inhibits [this gene product] [DEPOD, HPRD, SIGNOR; PMID 15805470]
- PPP4C+PPP4R1 complex inhibits [this gene product] [SPIKE; PMID 15805470]
- TBK1 (Serine/threonine-protein kinase TBK1) activates [this gene product] [SIGNOR, Wang; PMID 32772249]
- Signalling regulators without a cited paper, each activates [this gene product]: BMX, CUL1, FBXL5, FBXO15, FBXO31, FBXO6, FBXW11, RPS6KA2, SKP1, TNF, TNFRSF1A [Wang]
- Signalling regulators without a cited paper, each inhibits [this gene product]: PRDX2 [Cui2007, Wang]
- AR (Androgen receptor) regulates transcription of [this gene product] [HTRIdb; PMID 20610535]
- FOXP3 (Forkhead box protein P3) regulates transcription of [this gene product] [HTRIdb; PMID 20554955]
- HDAC4 (Histone deacetylase 4) induces transcription of [this gene product] [TRRUST; PMID 11804585]
- MYC (Myc proto-oncogene protein) induces transcription of [this gene product] [DoRothEA-A, HTRI, HTRIdb, RegNetwork, TRED, DoRothEA confidence A; PMID 12695333]
- YY1 (Transcriptional repressor protein YY1) induces transcription of [this gene product] [TRRUST, DoRothEA confidence D; PMID 19279113]
- hsa-miR-193b-3p targets the mRNA of [this gene product] [miRTarBase; PMID 32098619]
- hsa-miR-326 targets the mRNA of [this gene product] [ncRDeathDB; PMID 25138213]
- hsa-miR-4286 targets the mRNA of [this gene product] [miRTarBase; PMID 33973278]
- 6918328 inhibits [this gene product] [SIGNOR; PMID 17868033, 20139990]
- 24756910 inhibits [this gene product] [SIGNOR; PMID 20143778]
- 6918848 inhibits [this gene product] [SIGNOR; PMID 31908417]
- Small molecules without a cited paper, each acts on [this gene product]: 30323, 5311, 5352062, 6918638, 6918837 [CancerDrugsDB]
- Phosphorylation at Tyr325 by SRC [PhosphoSite, REACH, SIGNOR; PMID 30317579]
- Phosphorylation at Tyr328 by SRC [PhosphoSite, SIGNOR; PMID 30317579]
- Phosphorylation at Tyr331 by SRC [PhosphoSite, SIGNOR; PMID 30317579]
- Phosphorylation at Ser374 by HIPK2 [PhosphoSite, REACH, SIGNOR; PMID 34244427]
- Dephosphorylation at Ser424 by PPP4C [DEPOD; PMID 15805470]
- Phosphorylation at Ser424 by CSNK2A1 [HPRD, KEA, PhosphoSite, SIGNOR, phosphoELM; PMID 15805470, 18452278, 17081983]; PPP4C [SIGNOR; PMID 15805470]
- Binding partners, no direction known: ANKRD11 [HINT, HPRD; PMID 15184363, 23752268]; ARID4A [HPRD, SPIKE; PMID 10490602]; BRMS1 [HINT, SPIKE; PMID 16919237, 17227585, 17145710]; CCT5 [HINT, HPRD, SPIKE; PMID 12502735, 23752268, 33961781, 16189514]; DAXX [HPRD, MPPI; PMID 10669754]; DHX30 [HPRD, SPIKE; PMID 17255935]; GATA2 [HPRD, SPIKE; PMID 11567998, 16189514]; GATA3 [HINT, InnateDB; PMID 17075044, 29453984]; GFI1 [SPIKE; PMID 12874834]; GFI1B [SPIKE; PMID 12874834]; GPS2 [HINT, HPRD, IntAct; PMID 16980585, 17895379, 21258344, 23752268, 33961781, 35271311, 11931768]; GTF2I [DIP, HINT, HPRD; PMID 12393887, 21549311, 12239342]; GTF2IRD1 [BioGRID, HPRD, SPIKE; PMID 16055724, 12239342, 16189514]; HDAC10 [HPRD, SPIKE, Wang; PMID 11861901, 17145710]; [this gene product] [BioGRID, DIP, HINT, HPRD; PMID 25997740, 22230954, 11779848, 10655483, 10898795, 11804585, 14521922]; HDAC4 [HINT, HPRD, MPPI, Wang; PMID 10220385, 11466315, 11804585, 17956988]; HDAC5 [HPRD, MPPI, Wang; PMID 10220385, 11466315, 11804585]; HDAC7 [HINT, HPRD, SPIKE, Wang; PMID 11466315, 23752268, 16189514]; HDAC9 [HINT, HPRD, SPIKE, Wang; PMID 12590135, 15711539, 10655483, 11466315, 15194749]; HIF1A [HINT, InnateDB; PMID 11641274, 17273746]; HIF1AN [HINT, HPRD, SPIKE; PMID 11641274, 26972000, 16189514]; HR [HPRD, Wang; PMID 11641275]; HSPA4 [HPRD, SPIKE; PMID 11777905, 16713569]; HSPA8 [HPRD, SPIKE; PMID 12502735, 16189514]; KDM1A [HINT, IntAct; PMID 21258344, 23752268]; L3MBTL2 [IntAct, Lit-BM-17; PMID 20385135]; MBD1 [HPRD, SPIKE; PMID 16432238, 17145710]; NACC1 [HPRD, Lit-BM-17; PMID 16033423]; NR2C1 [HINT, HPRD, Lit-BM-17; PMID 11463856, 12943985, 14521922, 19204783, 21670149]; NR2E3 [HPRD, SPIKE; PMID 17255935]
- Binding partners, no direction known: NRIP1 [HPRD, Lit-BM-17, SPIKE, Wang; PMID 11006275, 17053781, 21868449]; PHB2 [HPRD, SPIKE; PMID 15140878, 17145710]; PIAS2 [HPRD, SPIKE; PMID 12239342, 16189514]; PML [HPRD, SPIKE; PMID 11259576, 16189514]; RB1 [HPRD, SPIKE; PMID 12479814, 16189514]; RBBP4 [HPRD, SPIKE; PMID 11470869, 11777905, 16189514]; RUNX1T1 [HPRD, SPIKE; PMID 15333839, 12874834, 16713569]; SKI [BioGRID, InnateDB; PMID 16987993, 19032343]; TAB2 [HPRD, InnateDB; PMID 12150997]; TBL1X [HINT, HPRD; PMID 10809664, 12628926, 16980585, 21258344, 23752268, 28348241, 35271311, 10944117, 11931768]; TBL1XR1 [HINT, HPRD; PMID 21258344, 23752268, 35271311, 11931768]; THAP11 [HPRD, SPIKE; PMID 18585351]; TNFRSF14 [HPRD, SPIKE; PMID 11463856, 16189514]

Intercellular roles and location: intracellular, receptor

Target: HDAC3
Identifier: O15379
Protein name: Histone deacetylase 3